Reaction: NADH + H+ + 4-Nitroacetophenone <-> NAD+ + 1-(4-Nitrophenyl)ethanol (SABIO-RK)
MetaNetX Reaction: MNXR129474

Bos taurus: prostaglandin-F synthase (EC 1.1.1.188), AKR1C3 (P52897). Source: Purification and characterization of prostaglandin F synthase from bovine liver (PMID 1605628).
  H+ + 4-Nitroacetophenone + NADH => 1-(4-Nitrophenyl)ethanol + NAD+; tissue liver; rate law Michaelis-Menten; pH 6.5, 37 °C; concentration(4-Nitroacetophenone) 0.0005 M, Vmax 5.117e-06 mol s^-1 g^-1, Km(NADH) 0.0004 M
Cavia porcellus: carbonyl reductase (NADPH) (EC 1.1.1.184). Source: Purification and characterization of a novel pyrazole-sensitive carbonyl reductase in guinea pig lung (PMID 6753749).
  NADH + 4-Nitroacetophenone => 1-(4-Nitrophenyl)ethanol + NAD+; tissue lung; rate law Michaelis-Menten; pH 6, 25 °C; Km(4-Nitroacetophenone) 0.0002 M, Vmax 0.0006413 katal g^-1, concentration(NADH) 8e-05 M
  4-Nitroacetophenone + NADH => 1-(4-Nitrophenyl)ethanol + NAD+; tissue lung; rate law Michaelis-Menten; pH 6, 25 °C; Vmax 0.0006413 katal g^-1, concentration(4-Nitroacetophenone) 0.001 M, Km(NADH) 3e-05 M
Comamonas testosteroni: 3alpha-hydroxysteroid dehydrogenase (B-specific) (EC 1.1.1.50).
  NADH + 4-Nitroacetophenone + H+ => NAD+ + 1-(4-Nitrophenyl)ethanol; pH 7; concentration(NADH) 0.0002 M, Vmax 1.667e-07 mol s^-1 g^-1, Km(4-Nitroacetophenone) 0.0009 M
Mesocricetus auratus: carbonyl reductase (NADPH) (EC 1.1.1.184).
  H+ + NADH + 4-Nitroacetophenone => 1-(4-Nitrophenyl)ethanol + NAD+; rate law Michaelis-Menten; recombinant; pH 7, 25 °C; concentration(4-Nitroacetophenone) 0.0002 M, Vmax/Km(NADH) 28.33 katal M^-1 g^-1, concentration(NADH) 0.0001 M, Km(NADH) 3e-06 M, Vmax 8.5e-05 katal g^-1
Mesocricetus auratus: carbonyl reductase (NADPH) (EC 1.1.1.184), Q9Z245. Source: Enzymatic characteristics and subcellular distribution of a short-chain dehydrogenase/reductase family protein, P26h, in hamster testis and epididymis (PMID 11141073).
  4-Nitroacetophenone + H+ + NADH => NAD+ + 1-(4-Nitrophenyl)ethanol; tissue testis; rate law Michaelis-Menten; recombinant; pH 7, 25 °C; concentration(NADH) 0.0001 M, Km(4-Nitroacetophenone) 5e-06 M, Vmax/Km(4-Nitroacetophenone) 21 katal M^-1 g^-1, Vmax 0.000105 katal g^-1
  NADH + 4-Nitroacetophenone + H+ => 1-(4-Nitrophenyl)ethanol + NAD+; tissue testis
  4-Nitroacetophenone + NADH + H+ => NAD+ + 1-(4-Nitrophenyl)ethanol; tissue testis
Pseudomonas sp.: 3alpha-hydroxysteroid dehydrogenase (B-specific) (EC 1.1.1.50).
  NADH + H+ + 4-Nitroacetophenone => 1-(4-Nitrophenyl)ethanol + NAD+; pH 7; concentration(NADH) 0.0002 M, Vmax 1.667e-07 mol s^-1 g^-1, Km(4-Nitroacetophenone) 0.001 M
Rattus norvegicus: 3alpha-hydroxysteroid dehydrogenase (B-specific) (EC 1.1.1.50). Source: Purification and properties of a 3 alpha-hydroxysteroid dehydrogenase of rat liver cytosol and its inhibition by anti-inflammatory drugs (PMID 6435601).
  H+ + 4-Nitroacetophenone + NADH => NAD+ + 1-(4-Nitrophenyl)ethanol; tissue liver; pH 6, 25 °C; concentration(NADH) 0.00018 M, Vmax/Km(4-Nitroacetophenone) 0.0215 l g^-1 s^-1, Km(4-Nitroacetophenone) 0.00218 ± 0.000626 M, concentration(4-Nitroacetophenone) 7e-05 to 0.00105 M, Vmax 4.667e-05 ± 1.2e-05 mol s^-1 g^-1